Organism: Methylobacterium nodulans (strain LMG 21967 / CNCM I-2342 / ORS 2060)

Member: Anhydro-N-acetylmuramic acid kinase, gene anmK (Mnod_1871), UniProt B8IS49, EC 2.7.1.170
  1,6-anhydro-N-acetyl-beta-muramate + ATP + H2O = N-acetyl-D-muramate 6-phosphate + ADP + H(+) [RHEA:24952]
  Function: Catalyzes the specific phosphorylation of 1,6-anhydro-N-acetylmuramic acid (anhMurNAc) with the simultaneous cleavage of the 1,6-anhydro ring, generating MurNAc-6-P. Is required for the utilization of anhMurNAc either imported from the medium or derived from its own cell wall murein, and thus plays a role in cell wall recycling.
  Evidence for the pathway: by sequence model

Pathway: 1,6-anhydro-N-acetylmuramate degradation (amino-sugar metabolism) in Methylobacterium nodulans (strain LMG 21967 / CNCM I-2342 / ORS 2060).
